Organism: Polynucleobacter necessarius subsp. necessarius (strain STIR1)

Member: Elongation factor P, gene efp (Pnec_0421), UniProt B1XTM0
  Location: Cytoplasm
  Function: Involved in peptide bond synthesis. Stimulates efficient translation and peptide-bond synthesis on native or reconstituted 70S ribosomes in vitro. Probably functions indirectly by altering the affinity of the ribosome for aminoacyl-tRNA, thus increasing their reactivity as acceptors for peptidyl transferase.
  Evidence for the pathway: by sequence model

Pathway: polypeptide chain elongation (protein biosynthesis) in Polynucleobacter necessarius subsp. necessarius (strain STIR1).
